Regulator: CCL21
Type: protein
Organism: Homo sapiens
Identifier: O00585
Protein name: C-C motif chemokine 21

Targets:
CCL21 up-regulates the activity of ACKR4 by binding. PMID 23341447
CCL21 up-regulates CCR7 by binding. PMID 11970971